Ligand: Xanthine
Organism: Homo sapiens

Receptors in cell-cell communication lists:
- ADORA1 (Adenosine receptor A1): listed by MEBOCOST; metabolite receptor; PMID 31675497